An enzyme class
Reactions measured:
- H2O + N-Benzoyl-L-arginine ethyl ester <-> Ethanol + N-Benzoyl-L-arginine
- H2O + H-D-Cyclohexylglycyl-L-alpha-aminobutyryl-L-arginine p-nitroanilide <-> 4-Nitroaniline + H-D-Cyclohexylglycyl-L-alpha-aminobutyryl-L-arginine

EC 3.4.21.74, venombin A (SABIO-RK enzyme)
Other names: alpha-fibrinogenase; habutobin; zinc metalloproteinase Cbfib1.1; zinc metalloproteinase Cbfib1.2; zinc metalloproteinase Cbfib2; ancrod; (see also Comments)
Class: Hydrolases > Acting on peptide bonds (peptide hydrolases) > Serine endopeptidases